Relations of Homo sapiens RTP1 in Comparative Toxicogenomics Database, through Pathway Commons
Pathway Commons computed the links between genes from records about chemicals. Many just mean that two genes share a chemical or a treatment in the cited papers.

RTP1 has its expression controlled by NOG [PMID 27188386].
RTP1 is affected by belinostat [PMID 27188386]; benzo[a]pyrene [PMID 27901495]; bisphenol F [PMID 33476716]; dorsomorphin [PMID 27188386]; entinostat [PMID 26272509, 27188386]; panobinostat [PMID 27188386]; rotenone [PMID 29955902]; silicon dioxide [PMID 23806026]; valproic acid [PMID 29154799].